A lipid-related gene of Drosophila melanogaster (LIPID MAPS Proteome Database).

EC Number: 1.-.-.-
Cofactor: Name=FAD; Xref=ChEBI:CHEBI:57692; Evidence={ECO:0000250};
Function: Oxidoreductase involved in biosynthesis of 3- hydroxyretinal, a chromophore for rhodopsin Rh1. Not responsible for the initial hydroxylation of the retinal ring but rather acts in a subsequent step in chromophore production. May catalyze the conversion of (3R)-3-hydroxyretinol to the 3S enantiomer. {ECO:0000269 PubMed:15640158, ECO:0000269 PubMed:16464863}.
Similarity: Belongs to the GMC oxidoreductase family. {ECO:0000305}.
Subcellular Location: Secreted {ECO:0000305}.
BioCyc pathways: 11-cis-3-hydroxyretinal biosynthesis
GO function: choline dehydrogenase activity (IEA); flavin adenine dinucleotide binding (IEA); oxidoreductase activity (IMP)
GO process: alcohol metabolic process (IEA); response to stimulus (IEA); retinoid metabolic process (IMP); rhodopsin metabolic process (IMP); transport (IMP); visual perception (IMP)
GO component: extracellular region (IEA)
Domains: Glucose-methanol-choline oxidoreductase; Glucose-methanol-choline oxidoreductase, C-terminal; Glucose-methanol-choline oxidoreductase, N-terminal

Together, these records describe ninaG, CG6728 gene product from transcript CG6728-RB (Drosophila melanogaster).